A drug

[Properties]
  Formula: C10H14O3
  Exact mass: 182.0943
  Mol weight: 182.22

[Efficacy]
  Skeletal muscle relaxant

[Interactions]
  Drug interaction

[Class]
  Musculo-skeletal system agent
  DG02029  Muscle relaxant
  DG01974  Centrally acting muscle relaxant

The drug described above: Mephenesin (INN)
KEGG drug D02595
Also called: Tolserol (TN)

[Classification]
  Anatomical Therapeutic Chemical (ATC) classification > M MUSCULO-SKELETAL SYSTEM > M03 MUSCLE RELAXANTS > M03B MUSCLE RELAXANTS, CENTRALLY ACTING AGENTS > M03BX Other centrally acting agents > M03BX06 Mephenesin
  Drug groups > Musculo-skeletal system agent > DG02029  Muscle relaxant > DG01974  Centrally acting muscle relaxant

[Comment]
  ATC code: M03BX06

[Cross-references]
  CAS: 59-47-2
  PubChem: 17396766
  LigandBox: D02595
  NIKKAJI: J46.973D
